Members of one enzyme class:

- carminomycin 4-O-methyltransferase. carminomycin + S-adenosyl-L-methionine = daunorubicin + S-adenosyl-L-homocysteine + H(+)
- 6-hydroxytryprostatin B O-methyltransferase. 6-hydroxytryprostatin B + S-adenosyl-L-methionine = tryprostatin A + S-adenosyl-L-homocysteine + H(+)
- 3-O-phospho-polymannosyl GlcNAc-diphospho-ditrans,octacis-undecaprenol 3-phospho-methyltransferase. 3-O-phospho-alpha-D-Man-(1->2)-alpha-D-Man-(1->2)-[alpha-D-Man-(1->3)-alpha-D-Man-(1->3)-alpha-D-Man-(1->2)-alpha-D-Man-(1->2)](n)-alpha-D-Man-(1->3)-alpha-D-Man-(1->3)-alpha-D-Man-(1->3)-alpha-D-GlcNAc-di-trans,octa-cis-undecaprenyl diphosphate + S-adenosyl-L-methionine = 3-O-methylphospho-alpha-D-Man-(1->2)-alpha-D-Man-(1->2)-[alpha-D-Man-(1->3)-alpha-D-Man-(1->3)-alpha-D-Man-(1->2)-alpha-D-Man-(1->2)](n)-alpha-D-Man-(1->3)-alpha-D-Man-(1->3)-alpha-D-Man-(1->3)-alpha-D-GlcNAc-di-trans,octa-cis-undecaprenyl diphosphate + S-adenosyl-L-homocysteine
- 2-methyl-6-phytyl-1,4-hydroquinone methyltransferase. (1) 2-methyl-6-phytyl-1,4-benzene-1,4-diol + S-adenosyl-L-methionine = 2,3-dimethyl-6-phytylbenzene-1,4-diol + S-adenosyl-L-homocysteine + H(+). (2) 2-methyl-6-(all-trans-nonaprenyl)benzene-1,4-diol + S-adenosyl-L-methionine = plastoquinol-9 + S-adenosyl-L-homocysteine + H(+). (3) 6-geranylgeranyl-2-methylbenzene-1,4-diol + S-adenosyl-L-methionine = 6-geranylgeranyl-2,3-dimethylbenzene-1,4-diol + S-adenosyl-L-homocysteine + H(+)
- methyltransferase cap2. a 5'-end (N(7)-methyl 5'-triphosphoguanosine)-(2'-O-methyl-ribonucleoside)-(ribonucleotide) in mRNA + S-adenosyl-L-methionine = a 5'-end (N(7)-methyl 5'-triphosphoguanosine)-(2'-O-methyl-ribonucleoside)-(2'-O-methyl-ribonucleotide) in mRNA + S-adenosyl-L-homocysteine + H(+)
- peptide chain release factor N(5)-glutamine methyltransferase. L-glutaminyl-[peptide chain release factor] + S-adenosyl-L-methionine = N(5)-methyl-L-glutaminyl-[peptide chain release factor] + S-adenosyl-L-homocysteine + H(+)
- ribosomal protein uL3 N(5)-glutamine methyltransferase. L-glutaminyl-[ribosomal protein uL3] + S-adenosyl-L-methionine = N(5)-methyl-L-glutaminyl-[ribosomal protein uL3] + S-adenosyl-L-homocysteine + H(+)
- protein N-terminal monomethyltransferase. (1) N-terminal L-alanyl-L-prolyl-L-lysyl-[protein] + S-adenosyl-L-methionine = N-terminal N-methyl-L-alanyl-L-prolyl-L-lysyl-[protein] + S-adenosyl-L-homocysteine + H(+). (2) N-terminal L-prolyl-L-prolyl-L-lysyl-[protein] + S-adenosyl-L-methionine = N-terminal N-methyl-L-prolyl-L-prolyl-L-lysyl-[protein] + S-adenosyl-L-homocysteine + H(+). (3) N-terminal L-seryl-L-prolyl-L-lysyl-[protein] + S-adenosyl-L-methionine = N-terminal N-methyl-L-seryl-L-prolyl-L-lysyl-[protein] + S-adenosyl-L-homocysteine + H(+)
- pavine N-methyltransferase. (+-)-pavine + S-adenosyl-L-methionine = N-methylpavine + S-adenosyl-L-homocysteine + H(+)
- cypemycin N-terminal methyltransferase. N-terminal L-alanyl-[cypemycin] + 2 S-adenosyl-L-methionine = N-terminal N,N-dimethyl-L-alanyl-[cypemycin] + 2 S-adenosyl-L-homocysteine + 3 H(+)
- 3-hydroxy-5-methyl-1-naphthoate 3-O-methyltransferase. 3-hydroxy-5-methyl-1-naphthoate + S-adenosyl-L-methionine = 3-methoxy-5-methyl-1-naphthoate + S-adenosyl-L-homocysteine + H(+)
- 2,7-dihydroxy-5-methyl-1-naphthoate 7-O-methyltransferase. 2,7-dihydroxy-5-methyl-1-naphthoate + S-adenosyl-L-methionine = 2-hydroxy-7-methoxy-5-methyl-1-naphthoate + S-adenosyl-L-homocysteine + H(+)
- L-tyrosine C(3)-methyltransferase. L-tyrosine + S-adenosyl-L-methionine = 3-methyl-L-tyrosine + S-adenosyl-L-homocysteine + H(+)
- 8-demethyl-8-alpha-L-rhamnosyl tetracenomycin-C 2'-O-methyltransferase. 8-demethyl-8-alpha-L-rhamnosyl-tetracenomycin C + S-adenosyl-L-methionine = 8-demethyl-8-(2-O-methyl-alpha-L-rhamnosyl)-tetracenomycin C + S-adenosyl-L-homocysteine + H(+)
- 8-demethyl-8-(2-methoxy-alpha-L-rhamnosyl)-tetracenomycin-C 3'-O-methyltransferase. 8-demethyl-8-(2-O-methyl-alpha-L-rhamnosyl)-tetracenomycin C + S-adenosyl-L-methionine = 8-demethyl-8-(2,3-di-O-methyl-alpha-L-rhamnosyl)-tetracenomycin C + S-adenosyl-L-homocysteine + H(+)
- 8-demethyl-8-(2,3-dimethoxy-alpha-L-rhamnosyl)-tetracenomycin-C 4'-O-methyltransferase. 8-demethyl-8-(2,3-di-O-methyl-alpha-L-rhamnosyl)-tetracenomycin C + S-adenosyl-L-methionine = 8-demethyl-8-(2,3,4-tri-O-methyl-alpha-L-rhamnosyl)-tetracenomycin C + S-adenosyl-L-homocysteine + H(+)
- cytidylyl-2-hydroxyethylphosphonate methyltransferase. cytidine 5'-{[hydroxy(2-hydroxyethyl)phosphonoyl]phosphate} + AH2 + 2 S-adenosyl-L-methionine = cytidine 5'-({hydroxy[(S)-2-hydroxypropyl]phosphonoyl}phosphate) + 5'-deoxyadenosine + L-methionine + A + S-adenosyl-L-homocysteine + 2 H(+)
- 18S rRNA (guanine(1575)-N(7))-methyltransferase. guanosine(1575) in yeast 18S rRNA + S-adenosyl-L-methionine = N(7)-methylguanosine(1575) in yeast 18S rRNA + S-adenosyl-L-homocysteine
- 25S rRNA (cytosine(2870)-C(5))-methyltransferase. cytidine(2870) in 25S rRNA + S-adenosyl-L-methionine = 5-methylcytidine(2870) in 25S rRNA + S-adenosyl-L-homocysteine + H(+)
- 25S rRNA (cytosine(2278)-C(5))-methyltransferase. cytidine(2278) in 25S rRNA + S-adenosyl-L-methionine = 5-methylcytidine(2278) in 25S rRNA + S-adenosyl-L-homocysteine + H(+)
- 25S rRNA (uracil(2843)-N(3))-methyltransferase. uridine(2843) in 25S rRNA + S-adenosyl-L-methionine = N(3)-methyluridine(2843) in 25S rRNA + S-adenosyl-L-homocysteine + H(+)
- 25S rRNA (uracil(2634)-N(3))-methyltransferase. uridine(2634) in 25S rRNA + S-adenosyl-L-methionine = N(3)-methyluridine(2634) in 25S rRNA + S-adenosyl-L-homocysteine + H(+)
- diphthine methyl ester synthase. 2-[(3S)-amino-3-carboxypropyl]-L-histidyl-[translation elongation factor 2] + 4 S-adenosyl-L-methionine = diphthine methyl ester-[translation elongation factor 2] + 4 S-adenosyl-L-homocysteine + 3 H(+)
- 27-O-demethylrifamycin SV methyltransferase. 27-O-demethylrifamycin SV + S-adenosyl-L-methionine = rifamycin SV + S-adenosyl-L-homocysteine + H(+)
- mitomycin 6-O-methyltransferase. (1) 6-demethylmitomycin A + S-adenosyl-L-methionine = mitomycin A + S-adenosyl-L-homocysteine. (2) 6-demethylmitomycin B + S-adenosyl-L-methionine = mitomycin B + S-adenosyl-L-homocysteine
- sphingolipid C(9)-methyltransferase. a (4E,8E)-4-sphinga-4,8-dienine ceramide + S-adenosyl-L-methionine = a 9-methyl-(4E,8E)-sphinga-4,8-dienine ceramide + S-adenosyl-L-homocysteine + H(+)
- [trehalose-6-phosphate synthase]-L-cysteine S-methyltransferase. [trehalose-6-phosphate synthase]-L-cysteine + S-adenosyl-L-methionine = [trehalose-6-phosphate synthase]-S-methyl-L-cysteine + S-adenosyl-L-homocysteine + H(+)
- type I protein arginine methyltransferase. L-arginyl-[protein] + 2 S-adenosyl-L-methionine = N(omega),N(omega)-dimethyl-L-arginyl-[protein] + 2 S-adenosyl-L-homocysteine + 2 H(+)
- type II protein arginine methyltransferase. L-arginyl-[protein] + 2 S-adenosyl-L-methionine = N(omega),N(omega)'-dimethyl-L-arginyl-[protein] + 2 S-adenosyl-L-homocysteine + 2 H(+)
- type III protein arginine methyltransferase. L-arginyl-[protein] + S-adenosyl-L-methionine = N(omega)-methyl-L-arginyl-[protein] + S-adenosyl-L-homocysteine + H(+)
- type IV protein arginine methyltransferase. L-arginyl-[protein] + S-adenosyl-L-methionine = N(5)-methyl-L-arginyl-[protein] + S-adenosyl-L-homocysteine + H(+)
- (-)-pluviatolide 4-O-methyltransferase. (-)-pluviatolide + S-adenosyl-L-methionine = (-)-bursehernin + S-adenosyl-L-homocysteine + H(+)
- dTDP-4-amino-2,3,4,6-tetradeoxy-D-glucose N,N-dimethyltransferase. dTDP-4-amino-2,3,4,6-tetradeoxy-alpha-D-erythro-hexopyranose + 2 S-adenosyl-L-methionine = dTDP-alpha-D-forosamine + 2 S-adenosyl-L-homocysteine + 2 H(+)
- juvenile hormone-III synthase. (1) (2E,6E)-farnesoate + S-adenosyl-L-methionine = methyl (2E,6E)-farnesoate + S-adenosyl-L-homocysteine. (2) juvenile hormone III carboxylate + S-adenosyl-L-methionine = juvenile hormone III + S-adenosyl-L-homocysteine
- N-acetyl-demethylphosphinothricin P-methyltransferase. N-acetyl-demethyl-L-phosphinothricin + AH2 + 2 S-adenosyl-L-methionine = N-acetyl-L-phosphinothricin + 5'-deoxyadenosine + L-methionine + A + S-adenosyl-L-homocysteine + 2 H(+)
- phenazine-1-carboxylate N-methyltransferase. phenazine-1-carboxylate + S-adenosyl-L-methionine = 5-methyl-phenazine-1-carboxylate + S-adenosyl-L-homocysteine
- N-demethylindolmycin N-methyltransferase. N-demethylindolmycin + S-adenosyl-L-methionine = indolmycin + S-adenosyl-L-homocysteine + H(+)
- demethylphylloquinol methyltransferase. demethylphylloquinol + S-adenosyl-L-methionine = phylloquinol + S-adenosyl-L-homocysteine + H(+)
- 5'-demethylyatein 5'-O-methyltransferase. (-)-5'-demethylyatein + S-adenosyl-L-methionine = (-)-yatein + S-adenosyl-L-homocysteine + H(+)
- bacteriochlorophyllide d C-12(1)-methyltransferase. 8-ethyl-12-methyl-3-vinylbacteriochlorophyllide d + S-adenosyl-L-methionine = 8,12-diethyl-3-vinylbacteriochlorophyllide d + S-adenosyl-L-homocysteine + H(+)
- bacteriochlorophyllide d C-8(2)-methyltransferase. (1) 8,12-diethyl-3-vinylbacteriochlorophyllide d + S-adenosyl-L-methionine = 12-ethyl-8-propyl-3-vinylbacteriochlorophyllide d + S-adenosyl-L-homocysteine + H(+). (2) 12-ethyl-8-propyl-3-vinylbacteriochlorophyllide d + S-adenosyl-L-methionine = 12-ethyl-8-isobutyl-3-vinylbacteriochlorophyllide d + S-adenosyl-L-homocysteine + H(+)
- bacteriochlorophyllide d C-20 methyltransferase. a bacteriochlorophyllide d + S-adenosyl-L-methionine = a bacteriochlorophyllide c + S-adenosyl-L-homocysteine + H(+)
- methanethiol S-methyltransferase. methanethiol + S-adenosyl-L-methionine = dimethyl sulfide + S-adenosyl-L-homocysteine + H(+)
- 4-amino-anhydrotetracycline N(4)-methyltransferase. (1) 4-amino-4-dedimethylamino-anhydrotetracycline + S-adenosyl-L-methionine = 4-methylamino-4-dedimethylamino-anhydrotetracycline + S-adenosyl-L-homocysteine + H(+). (2) 4-methylamino-4-dedimethylamino-anhydrotetracycline + S-adenosyl-L-methionine = anhydrotetracycline + S-adenosyl-L-homocysteine + H(+)
- norbelladine O-methyltransferase. norbelladine + S-adenosyl-L-methionine = 4'-O-methylnorbelladine + S-adenosyl-L-homocysteine + H(+)
- reticuline N-methyltransferase. (1) (S)-reticuline + S-adenosyl-L-methionine = (S)-tembetarine + S-adenosyl-L-homocysteine + H(+). (2) (S)-corytuberine + S-adenosyl-L-methionine = magnoflorine + S-adenosyl-L-homocysteine
- desmethylxanthohumol 6'-O-methyltransferase. desmethylxanthohumol + S-adenosyl-L-methionine = xanthohumol + S-adenosyl-L-homocysteine + H(+)
- xanthohumol 4-O-methyltransferase. xanthohumol + S-adenosyl-L-methionine = 4-O-methylxanthohumol + S-adenosyl-L-homocysteine + H(+)
- 3-aminomethylindole N-methyltransferase. 3-(aminomethyl)indole + 2 S-adenosyl-L-methionine = gramine + 2 S-adenosyl-L-homocysteine + 2 H(+)
- vanillate/3-O-methylgallate O-demethylase. (1) vanillate + (6S)-5,6,7,8-tetrahydrofolate = (6S)-5-methyl-5,6,7,8-tetrahydrofolate + 3,4-dihydroxybenzoate. (2) 3-O-methylgallate + (6S)-5,6,7,8-tetrahydrofolate = 3,4,5-trihydroxybenzoate + (6S)-5-methyl-5,6,7,8-tetrahydrofolate
- anaerobilin synthase. 2 reduced [flavodoxin] + heme b + 2 S-adenosyl-L-methionine = anaerobilin + 2 oxidized [flavodoxin] + Fe(2+) + 5'-deoxyadenosine + L-methionine + S-adenosyl-L-homocysteine
- 8-amino-8-demethylriboflavin N,N-dimethyltransferase. 8-amino-8-demethylriboflavin + 2 S-adenosyl-L-methionine = roseoflavin + 2 S-adenosyl-L-homocysteine + 2 H(+)
- ornithine lipid N-methyltransferase. an N(2)-[(3R)-3-(2-saturated-acyloxy)acyl]-L-ornithine lipid + 3 S-adenosyl-L-methionine = an N,N,N-trimethylornithine lipid + 3 S-adenosyl-L-homocysteine + 3 H(+)
- psilocybin synthase. norbaeocystin + 2 S-adenosyl-L-methionine = psilocybin + 2 S-adenosyl-L-homocysteine + 2 H(+)
- U6 snRNA m(6)A methyltransferase. adenosine in U6 snRNA + S-adenosyl-L-methionine = N(6)-methyladenosine in U6 snRNA + S-adenosyl-L-homocysteine + H(+)
- (+)-O-methylkolavelool synthase. (+)-kolavelool + S-adenosyl-L-methionine = (+)-O-methylkolavelool + S-adenosyl-L-homocysteine + H(+)
- mRNA m(6)A methyltransferase. an adenosine in mRNA + S-adenosyl-L-methionine = an N(6)-methyladenosine in mRNA + S-adenosyl-L-homocysteine + H(+)
- toxoflavin synthase. (1) 1,6-didemethyltoxoflavin + S-adenosyl-L-methionine = reumycin + S-adenosyl-L-homocysteine + H(+). (2) reumycin + S-adenosyl-L-methionine = toxoflavin + S-adenosyl-L-homocysteine + H(+)
- menaquinone C(8)-methyltransferase. (1) reduced [flavodoxin] + a menaquinone + 2 S-adenosyl-L-methionine = an 8-methylmenaquinone + oxidized [flavodoxin] + 5'-deoxyadenosine + L-methionine + S-adenosyl-L-homocysteine + 3 H(+). (2) a 2-demethylmenaquinone + reduced [flavodoxin] + 2 S-adenosyl-L-methionine = a 2-demethyl-8-methylmenaquinone + oxidized [flavodoxin] + 5'-deoxyadenosine + L-methionine + S-adenosyl-L-homocysteine + 3 H(+)
- nocamycin O-methyltransferase. nocamycin E + S-adenosyl-L-methionine = nocamycin I + S-adenosyl-L-homocysteine
- 3-O-acetyl-4'-O-demethylpapaveroxine 4'-O-methyltransferase. 3-O-acetyl-4'-O-demethylpapaveroxine + (S)-S-adenosyl-L-methionine = 3-O-acetylpapaveroxine + S-adenosyl-L-homocysteine + H(+)
- demethylluteothin O-methyltransferase. demethylluteothin + S-adenosyl-L-methionine = luteothin + S-adenosyl-L-homocysteine
- [histone H3]-lysine(4) N-trimethyltransferase. L-lysyl(4)-[histone H3] + 3 S-adenosyl-L-methionine = N(6),N(6),N(6)-trimethyl-L-lysyl(4)-[histone H3] + 3 S-adenosyl-L-homocysteine + 3 H(+)
- [histone H3]-lysine(9) N-trimethyltransferase. L-lysyl(9)-[histone H3] + 3 S-adenosyl-L-methionine = N(6),N(6),N(6)-trimethyl-L-lysyl(9)-[histone H3] + 3 S-adenosyl-L-homocysteine + 3 H(+)
- [histone H3]-lysine(27) N-trimethyltransferase. L-lysyl(27)-[histone H3] + 3 S-adenosyl-L-methionine = N(6),N(6),N(6)-trimethyl-L-lysyl(27)-[histone H3] + 3 S-adenosyl-L-homocysteine + 3 H(+)
- [histone H3]-lysine(36) N-dimethyltransferase. L-lysyl(36)-[histone H3] + 2 S-adenosyl-L-methionine = N(6),N(6)-dimethyl-L-lysyl(36)-[histone H3] + 2 S-adenosyl-L-homocysteine + 2 H(+)
- Deleted entry
- [histone H3]-lysine(36) N-trimethyltransferase. L-lysyl(36)-[histone H3] + 3 S-adenosyl-L-methionine = N(6),N(6),N(6)-trimethyl-L-lysyl(36)-[histone H3] + 3 S-adenosyl-L-homocysteine + 3 H(+)
- [histone H3]-lysine(79) N-trimethyltransferase. L-lysyl(79)-[histone H3] + 3 S-adenosyl-L-methionine = N(6),N(6),N(6)-trimethyl-L-lysyl(79)-[histone H3] + 3 S-adenosyl-L-homocysteine + 3 H(+)
- [histone H4]-lysine(20) N-methyltransferase. L-lysyl(20)-[histone H4] + S-adenosyl-L-methionine = N(6)-methyl-L-lysyl(20)-[histone H4] + S-adenosyl-L-homocysteine + H(+)
- [histone H4]-N-methyl-L-lysine(20) N-methyltransferase. N(6)-methyl-L-lysyl(20)-[histone H4] + S-adenosyl-L-methionine = N(6),N(6)-dimethyl-L-lysyl(20)-[histone H4] + S-adenosyl-L-homocysteine + H(+)
- pre-sodorifen synthase. (2E,6E)-farnesyl diphosphate + S-adenosyl-L-methionine = pre-sodorifen diphosphate + S-adenosyl-L-homocysteine + H(+)
- [histone H3]-lysine(4) N-methyltransferase. L-lysyl(4)-[histone H3] + S-adenosyl-L-methionine = N(6)-methyl-L-lysyl(4)-[histone H3] + S-adenosyl-L-homocysteine + H(+)
- MMP 1-O-methyltransferase. 3,3'-di-O-methyl-4alpha-mannobiose + S-adenosyl-L-methionine = 1,3,3'-tri-O-methyl-4alpha-mannobiose + S-adenosyl-L-homocysteine + H(+)
- [histone H3]-N(6),N(6)-dimethyl-lysine(9) N-methyltransferase. N(6),N(6)-dimethyl-L-lysyl(9)-[histone H3] + S-adenosyl-L-methionine = N(6),N(6),N(6)-trimethyl-L-lysyl(9)-[histone H3] + S-adenosyl-L-homocysteine + H(+)
- [histone H3]-lysine(9) N-methyltransferase. L-lysyl(9)-[histone H3] + S-adenosyl-L-methionine = N(6)-methyl-L-lysyl(9)-[histone H3] + S-adenosyl-L-homocysteine + H(+)
- [histone H3]-lysine(9) N-dimethyltransferase. L-lysyl(9)-[histone H3] + 2 S-adenosyl-L-methionine = N(6),N(6)-dimethyl-L-lysyl(9)-[histone H3] + 2 S-adenosyl-L-homocysteine + 2 H(+)
- [histone H3]-lysine(27) N-methyltransferase. L-lysyl(27)-[histone H3] + S-adenosyl-L-methionine = N(6)-methyl-L-lysyl(27)-[histone H3] + S-adenosyl-L-homocysteine + H(+)
- [histone H3]-lysine(4) N-dimethyltransferase. L-lysyl(4)-[histone H3] + 2 S-adenosyl-L-methionine = N(6),N(6)-dimethyl-L-lysyl(4)-[histone H3] + 2 S-adenosyl-L-homocysteine + 2 H(+)
- [histone H3]-lysine(27) N-dimethyltransferase. L-lysyl(27)-[histone H3] + 2 S-adenosyl-L-methionine = N(6),N(6)-dimethyl-L-lysyl(27)-[histone H3] + 2 S-adenosyl-L-homocysteine + 2 H(+)
- [histone H4]-lysine(20) N-trimethyltransferase. L-lysyl(20)-[histone H4] + 3 S-adenosyl-L-methionine = N(6),N(6),N(6)-trimethyl-L-lysyl(20)-[histone H4] + 3 S-adenosyl-L-homocysteine + 3 H(+)
- 2-hydroxy-4-(methylsulfanyl)butanoate S-methyltransferase. (2R)-2-hydroxy-4-(methylsulfanyl)butanoate + S-adenosyl-L-methionine = (2R)-4-(dimethylsulfaniumyl)-2-hydroxybutanoate + S-adenosyl-L-homocysteine
- 2-heptyl-1-hydroxyquinolin-4(1H)-one methyltransferase. 2-heptyl-1-hydroxy-4(1H)-quinolinone + S-adenosyl-L-methionine = 2-heptyl-1-methoxy-4(1H)-quinolinone + S-adenosyl-L-homocysteine + H(+)
- NNS virus cap methyltransferase. a 5'-end (5'-triphosphoguanosine)-adenylyl-adenylyl-cytidylyl-adenosine in mRNA + 2 S-adenosyl-L-methionine = a 5'-end (N(7)-methyl 5'-triphosphoguanosine)-(2'-O-methyladenylyl)-adenylyl-cytidylyl-adenosine in mRNA + 2 S-adenosyl-L-homocysteine + H(+)
- glycine betaine--corrinoid protein Co-methyltransferase. Co(I)-[glycine betaine-specific corrinoid protein] + glycine betaine + H(+) = methyl-Co(III)-[glycine betaine-specific corrinoid protein] + N,N-dimethylglycine
- [methyl-Co(III) glycine betaine-specific corrinoid protein]--coenzyme M methyltransferase. methyl-Co(III)-[glycine betaine-specific corrinoid protein] + coenzyme M = Co(I)-[glycine betaine-specific corrinoid protein] + methyl-coenzyme M + H(+)
- [methyl-Co(III) glycine betaine-specific corrinoid protein]--tetrahydrofolate methyltransferase. methyl-Co(III)-[glycine betaine-specific corrinoid protein] + (6S)-5,6,7,8-tetrahydrofolate = Co(I)-[glycine betaine-specific corrinoid protein] + (6S)-5-methyl-5,6,7,8-tetrahydrofolate + H(+)
- [methyl coenzyme M reductase]-L-arginine C-5-methyltransferase. L-arginyl-[methyl-coenzyme M reductase] + AH2 + 2 S-adenosyl-L-methionine = (5S)-C-methyl-L-arginyl-[methyl-coenzyme M reductase] + 5'-deoxyadenosine + L-methionine + A + S-adenosyl-L-homocysteine + 2 H(+)
- 3-amino-4-hydroxybenzoate 4-O-methyltransferase. 3-amino-2,4-dihydroxybenzoate + S-adenosyl-L-methionine = 3-amino-2-hydroxy-4-methoxybenzoate + S-adenosyl-L-homocysteine + H(+)
- arginine N(omega)-methyltransferase. L-arginine + S-adenosyl-L-methionine = N(omega)-methyl-L-arginine + S-adenosyl-L-homocysteine + H(+)
- methoxylated aromatic compound--corrinoid protein Co-methyltransferase. a methoxylated aromatic compound + Co(I)-[methoxylated-aromatic-compound-specific corrinoid protein] + H(+) = a phenol + methyl-Co(III)-[methoxylated-aromatic-compound-specific corrinoid protein]
- L-carnitine--corrinoid protein Co-methyltransferase. Co(I)-[quaternary-amine-specific corrinoid protein] + (R)-carnitine + H(+) = (3R)-4-(dimethylamino)-3-hydroxybutanoate + methyl-Co(III)-[quaternary-amine-specific corrinoid protein]
- [methyl-Co(III) methoxylated-aromatic-compound-specific corrinoid protein]--tetrahydromethanopterin methyltransferase. 5,6,7,8-tetrahydromethanopterin + methyl-Co(III)-[methoxylated-aromatic-compound-specific corrinoid protein] = 5-methyl-5,6,7,8-tetrahydromethanopterin + Co(I)-[methoxylated-aromatic-compound-specific corrinoid protein] + H(+)
- [methyl-Co(III) methoxylated-aromatic-compound-specific corrinoid protein]--tetrahydrofolate methyltransferase. methyl-Co(III)-[methoxylated-aromatic-compound-specific corrinoid protein] + (6S)-5,6,7,8-tetrahydrofolate = Co(I)-[methoxylated-aromatic-compound-specific corrinoid protein] + (6S)-5-methyl-5,6,7,8-tetrahydrofolate + H(+)
- small RNA 2'-O-methyltransferase. small RNA 3'-end nucleotide + S-adenosyl-L-methionine = small RNA 3'-end 2'-O-methylnucleotide + S-adenosyl-L-homocysteine + H(+)
- 5-dehydro-6-demethoxy-6-hydroxyfumagillol O-methyltransferase. 5-dehydro-6-demethoxy-6-hydroxyfumagillol + S-adenosyl-L-methionine = 5-dehydrofumagillol + S-adenosyl-L-homocysteine + H(+)
- proline betaine--corrinoid protein Co-methyltransferase. Co(I)-[quaternary-amine-specific corrinoid protein] + L-proline betaine + H(+) = methyl-Co(III)-[quaternary-amine-specific corrinoid protein] + N-methyl-L-proline
- [methyl-Co(III) quaternary-amine-specific corrinoid protein]--tetrahydrofolate methyltransferase. methyl-Co(III)-[quaternary-amine-specific corrinoid protein] + (6S)-5,6,7,8-tetrahydrofolate = Co(I)-[quaternary-amine-specific corrinoid protein] + (6S)-5-methyl-5,6,7,8-tetrahydrofolate + H(+)
- gentamicin X2 methyltransferase. gentamicin X2 + AH2 + 2 S-adenosyl-L-methionine = geneticin + 5'-deoxyadenosine + L-methionine + A + S-adenosyl-L-homocysteine + 2 H(+)
- demethylgadusol O-methyltransferase. demethylgadusol + S-adenosyl-L-methionine = gadusol + S-adenosyl-L-homocysteine + H(+)
- norajmaline N-methyltransferase. norajmaline + S-adenosyl-L-methionine = ajmaline + S-adenosyl-L-homocysteine + H(+)
- ajmaline N-methyltransferase. ajmaline + S-adenosyl-L-methionine = 4-methylajmaline + S-adenosyl-L-homocysteine + H(+)
- 2-(S-pantetheinyl)-carbapenam-3-carboxylate methyltransferase. (1) (2R,3R,5R)-2-(S-pantetheinyl)-carbapenam-3-carboxylate + AH2 + 2 S-adenosyl-L-methionine = (2R,3R,5S,6R)-6-(methyl)-2-(S-pantetheinyl)-carbapenam-3-carboxylate + 5'-deoxyadenosine + L-methionine + A + S-adenosyl-L-homocysteine + 2 H(+). (2) (2R,3R,5S,6R)-6-(methyl)-2-(S-pantetheinyl)-carbapenam-3-carboxylate + AH2 + 2 S-adenosyl-L-methionine = (2R,3R,5S,6R)-6-(ethyl)-2-(S-pantetheinyl)-carbapenam-3-carboxylate + 5'-deoxyadenosine + L-methionine + A + S-adenosyl-L-homocysteine + 2 H(+)
- 7'-O-demethylcephaeline methyltransferase. 7'-O-demethylcephaeline + S-adenosyl-L-methionine = cephaeline + S-adenosyl-L-homocysteine + H(+)
- cephaeline 6'-O-methyltransferase. cephaeline + S-adenosyl-L-methionine = emetine + S-adenosyl-L-homocysteine + H(+)
- hydroxystrychnine O-methyltransferase. 10-hydroxystrychnine + S-adenosyl-L-methionine = beta-colubrine + S-adenosyl-L-homocysteine + H(+)
- isoflavone 3'-O-methyltransferase. a 3'-hydroxyisoflavone + S-adenosyl-L-methionine = a 3'-methoxyisoflavone + S-adenosyl-L-homocysteine + H(+)
- resveratrol 4'-O-methyltransferase. trans-resveratrol + S-adenosyl-L-methionine = 4'-O-methyl-trans-resveratrol + S-adenosyl-L-homocysteine + H(+)
- 6-carboxymethyl-5-methyl-4-hydroxypyridin-2-ol 3-C-methyltransferase. 6-carboxymethyl-5-methyl-4-hydroxypyridin-2-ol + S-adenosyl-L-methionine = 6-carboxymethyl-3,5-dimethyl-4-hydroxypyridin-2-ol + S-adenosyl-L-homocysteine + H(+)
- nicotinate methyltransferase. nicotinate + S-adenosyl-L-methionine = methyl nicotinate + S-adenosyl-L-homocysteine
- sialate 8-O-methyltransferase. N-acetylneuraminate + S-adenosyl-L-methionine = N-acetyl-8-O-methylneuraminate + S-adenosyl-L-homocysteine + H(+)
- methylecgonone synthase. (+)-ecgonone + S-adenosyl-L-methionine = ecgonone methyl ester + S-adenosyl-L-homocysteine
- atrochrysone 6-O-methyltransferase. (3R)-atrochrysone + S-adenosyl-L-methionine = (R)-torosachrysone + S-adenosyl-L-homocysteine + H(+)
- 5-hydroxybenzimidazole ribotide O-methyltransferase. S-adenosyl-L-methionine + 5-hydroxybenzimidazole ribotide = S-adenosyl-L-homocysteine + 5-methoxybenzimidazole ribotide
- sterol 4-C-methyltransferase. 5alpha-cholest-7-en-3-one + S-adenosyl-L-methionine = 4alpha-methyl-5alpha-cholest-7-en-3-one + S-adenosyl-L-homocysteine + H(+)
- resorcinol O-methyltransferase. resorcinol + S-adenosyl-L-methionine = 3-methoxyphenol + S-adenosyl-L-homocysteine + H(+)
- Transferred entry: 2.1.1.211 (tRNA(Ser) (uridine(44)-2'-O)-methyltransferase)
- Transferred entry: 2.1.1.280 (selenocysteine Se-methyltransferase)
- thiocyanate methyltransferase. thiocyanate + S-adenosyl-L-methionine = methyl thiocyanate + S-adenosyl-L-homocysteine
- Transferred entry: 2.1.1.244 (protein N-terminal methyltransferase)
- Transferred entry: 2.1.1.255 (geranyl diphosphate 2-C-methyltransferase)
- 5-pentadecatrienyl resorcinol O-methyltransferase. (8Z,11Z)-5-(pentadeca-8,11,14-trien-1-yl)resorcinol + S-adenosyl-L-methionine = (8Z,11Z)-5-(pentadeca- 8,11,14-trien-1-yl)resorcinol-3-methyl ether + S-adenosyl-L-homocysteine + H(+)
- Transferred entry: 2.1.1.386 (small RNA 2'-O-methyltransferase)
- Transferred entry: 2.1.1.274 (salicylate carboxymethyltransferase)
- Transferred entry: 2.1.1.278 (indole-3-acetate O-methyltransferase)
- methylphosphotriester-DNA--[protein]-cysteine S-methyltransferase. (2'-deoxyribonucleoside 5'-methylphosphotriester)-DNA + L-cysteinyl-[protein] = 2'-deoxyribonucleotide-DNA + S-methyl-L-cysteinyl-[protein] + H(+)
- Transferred entry: 2.1.1.329 (demethylphylloquinol methyltransferase)
- Transferred entry: 2.1.1.301 (cypemycin N-terminal methyltransferase)
- Transferred entry: 2.1.1.300 (pavine N-methyltransferase)
- Transferred entry: 2.1.1.298 (ribosomal protein uL3 N(5)-glutamine methyltransferase)
- Transferred entry: 2.1.1.297 (peptide chain release factor N(5)-glutamine methyltransferase)

These make up enzyme class EC 2.1.1.-: Transferases > Transferring one-carbon groups > Methyltransferases. (part 3 of 3)
